L-histidine biosynthesis in Parvibaculum lavamentivorans (strain DS-1 / DSM 13023 / NCIMB 13966)

Class: Amino-acid biosynthesis

Sub-pathway: L-histidine from 5-phospho-alpha-D-ribose 1-diphosphate
Step 2 of 9: Phosphoribosyl-ATP pyrophosphatase, gene hisE (Plav_1230), UniProt A7HSG7, EC 3.6.1.31
  1-(5-phospho-beta-D-ribosyl)-ATP + H2O = 1-(5-phospho-beta-D-ribosyl)-5'-AMP + diphosphate + H(+) [RHEA:22828]
  Location: Cytoplasm
  Evidence for the pathway: by sequence model
Step 4 of 9: 1-(5-phosphoribosyl)-5-[(5-phosphoribosylamino)methylideneamino] imidazole-4-carboxamide isomerase, gene hisA (Plav_1234), UniProt A7HSH1, EC 5.3.1.16
  1-(5-phospho-beta-D-ribosyl)-5-[(5-phospho-beta-D-ribosylamino)methylideneamino]imidazole-4-carboxamide = 5-[(5-phospho-1-deoxy-D-ribulos-1-ylimino)methylamino]-1-(5-phospho-beta-D-ribosyl)imidazole-4-carboxamide [RHEA:15469]
  Location: Cytoplasm
  Evidence for the pathway: by sequence model
Step 5 of 9: Imidazole glycerol phosphate synthase subunit HisF, gene hisF (Plav_1233), UniProt A7HSH0, EC 4.3.2.10
  5-[(5-phospho-1-deoxy-D-ribulos-1-ylimino)methylamino]-1-(5-phospho-beta-D-ribosyl)imidazole-4-carboxamide + L-glutamine = D-erythro-1-(imidazol-4-yl)glycerol 3-phosphate + 5-amino-1-(5-phospho-beta-D-ribosyl)imidazole-4-carboxamide + L-glutamate + H(+) [RHEA:24793]
  Location: Cytoplasm
  Evidence for the pathway: by sequence model
Step 6 of 9: Imidazoleglycerol-phosphate dehydratase, gene hisB (Plav_1237), UniProt A7HSH4, EC 4.2.1.19
  D-erythro-1-(imidazol-4-yl)glycerol 3-phosphate = 3-(imidazol-4-yl)-2-oxopropyl phosphate + H2O [RHEA:11040]
  Location: Cytoplasm
  Evidence for the pathway: by sequence model
